Organism: Arabidopsis thaliana
Source: PlantRegMap

Targets (1):
- AP3 (AT3G54340), K-box region and MADS-box transcription factor family protein: FunTFBS, literature, motif, motif_CE, motif_DGF (seedling)

Regulon: SEP3 regulon
Regulator gene: AT1G24260, K-box region and MADS-box transcription factor family protein
